Pathway figure: Oncogenic signalling and nutrient availability influence cell metabolism
Paper: Metabolic pathways promoting cancer cell survival and growth. Lindsey K. Boroughs, et al. Nat Cell Biol. 2015 Apr;17(4):351-359. PMC4939711, F1
Candidate Homo sapiens genes, from OCR of the figure and alias matching: KRAS, HIF1A, MYC, LDHA, FASN, ACLY, SLC1A5, GLS
Candidate Mus musculus genes, from OCR of the figure and alias matching: Kras, Hif1a, Hk, Myc, Ldha, Acc, Fasn, Acly, Slc1a5, Gls

Caption: Oncogenic signalling and nutrient availability influence cell metabolism. Oncogenic signalling regulates the acquisition of abundant nutrients including glucose and glutamine, and their utilization to support biosynthetic pathways (purple). Mutations in oncoproteins (green) lead to increased glucose uptake coupled to enhanced lactate production through the Warburg effect. Additionally, KRas and Myc promote glutamine metabolism to fuel the TCA cycle. Intermediates from glycolysis and the TCA cycle supply biosynthetic pathways to produce macromolecules necessary for cell proliferation. Tumour suppressors (red) such as LKB1, AMPK and p53 act at various nodes to oppose biosynthetic metabolism. Important nutrient transporters, transcription factors, and metabolic enzymes are highlighted in blue. Classic metabolic pathways are highlighted in orange. HK, hexokinase; G6P, glucose-6-phosphate; G6PDH, glucose-6-phosphate dehydrogenase; Ribose-5P, ribose-5-phosphate; F6P, fructose-6-phosphate; PPP, pentose phosphate pathway; GA3P, glyceraldehyde-3-phosphate; 3PG, 3-phosphoglycerate; LDHA, lactate dehydrogenase A; SREBP, sterol regulatory element-binding protein; ACLY, ATP citrate lyase; ACC, acetyl-CoA carboxylase; FASN, fatty acid synthase; GLS, glutaminase, α-KG, alpha-ketoglutarate; OAA, oxaloacetate; TCA, tricarboxylic acid.
